Organism: Homo sapiens
Source: PhosphoSitePlus regulatory sites

Modified sites with a known effect (1):
- S775 phosphorylation: ATRKRRWsAPESRKL | function: protein degradation; protein stabilization; molecular association, regulation; intracellular localization | process: cell growth, induced; transcription, induced; cytoskeletal reorganization | protein binding: 14-3-3 beta (induced); 14-3-3 sigma (induced); U2AF2 (disrupted); RBM17 (disrupted); 14-3-3 zeta (induced); 14-3-3 epsilon (induced); RBM17 (induced) | note: ataxin-1 S776A mutant reduces nuclear inclusion bodies of ataxin-1 in B05 tg/+ mice.; increased the expressions of cyclin D1;  proliferation of cervical cancer cells;  involved in the regulation of cyclin D1 transcription | PMID 12741986; 12757707; 17540008; 20037628; 23213356; 23719381; 24858692; 29212253; 29758256; 33709453; 34302818

Protein: ATXN1 (ataxin 1)
Protein type: Nuclear export; RNA-binding
UniProt: P54253
